Curated chemical-gene interactions, Comparative Toxicogenomics Database
Organism: organism not stated

Effects on cell and tissue processes:
- [perfluorooctanoic acid co-treated with perfluorooctane sulfonic acid co-treated with perfluorodecanoic acid co-treated with perfluoro-n-nonanoic acid co-treated with the compound co-treated with perfluoroundecanoic acid] results in decreased cell death (PMID 26599974)

Compound: perfluorohexanesulfonic acid (MeSH C471071)
